Pathway figure: FLT3 signaling pathway
Paper: Tyrosine kinase inhibitors targeting FLT3 in the treatment of acute myeloid leukemia. Yun Chen, et al. Stem Cell Investig. 2017;4:48. PMC5460107, F2
Text mining of the figure suggests these Homo sapiens genes: FLT3, GRB2, MTOR

Caption: FLT3 signaling pathway. The figure shows the downstream signaling occurs after activation of FLT3. Binding of FLT3 ligand (FLT3L) to FLT3 triggers the dimerization, followed by the activation of the JAK-STAT pathway, the PI3K pathway and the MAPK pathway. These pathways lead to increased cell proliferation/survival and the inhibition of apoptosis.
